Complex: HCN2-HCN4 complex
Species: Homo sapiens
Database: CORUM
Description: HCN channel subunits assemble to a variety of different heteromers. Only one pair of channel subunits, HCN2 and HCN3, makes an exception and does not form a functional heteromer.
Functions: voltage-gated potassium channel activity; voltage-gated potassium channel complex
Drugs: Dronedarone could inhibit the expression of HCN2/HCN4 channel mRNA and protein,moreover its action shows the concentration dependency and reaches the maximum at 12 h after medication. (Chongqing Medicine ; (36): 1153-1155, 2017)
Cell line: HEK293 cells
Purification: coimmunoprecipitation
Reference: PMID 12928435

Subunits (2):
- HCN2 (hyperpolarization activated cyclic nucleotide gated potassium and sodium channel 2): Potassium/sodium hyperpolarization-activated cyclic nucleotide-gated channel 2
- HCN4 (hyperpolarization activated cyclic nucleotide gated potassium channel 4): Potassium/sodium hyperpolarization-activated cyclic nucleotide-gated channel 4
